# Arsenical resistance operon repressor (arsR, UniProt P37309)

Organism: Escherichia coli K-12
Copies in the complex: 2

## Function
Transcriptional repressor for the arsEFG operon. ArsE is a trans-acting regulatory protein which controls its own expression. The repressive effect of ArsE is alleviated by oxyions of +III oxidation state of arsenic, antimony, and bismuth, as well as arsenate (As(V)) (By similarity).

## Reactions it takes part in
arsenical resistance operon transcriptional repressor => Arsenical resistance operon repressor

## Regulation
Arsenical resistance operon repressor inhibits (-) Promoter